# A0A0J9YTW4
Organism: Mus musculus

Ligands in cell-cell communication lists:
- Fgf13 (Fibroblast growth factor 13): listed by OmniPath ligrecextra; inhibition; PMID 20679355, 15282281